MNXR103866: RE3295

Reaction: 8alpha-hydroxy-gama-tocopherone (MNXM151611) = Gama-tocopheryl quinone (MNXM167781)
Mass and charge balanced.

The same reaction in each source database:
- BiGG RE3295C (RE3295): Gama-tocopheryl quinone = 8alpha-hydroxy-gama-tocopherone
